Ligand: Klb
Organism: Mus musculus
Protein name: Beta-klotho

Receptors in cell-cell communication lists:
A0A0J9YUX1: listed by OmniPath ligrecextra; stimulation
A0A0R4IZY3: listed by OmniPath ligrecextra; stimulation
E9QK53: listed by OmniPath ligrecextra; stimulation
Fgfr1 (Fibroblast growth factor receptor 1): listed by OmniPath ligrecextra; stimulation; PMID 17623664, 29648978, 19059246, 26272615